MNXR197693: D-glucarate transport via proton symport, reversible

Reaction: PMF (MNXM01) [side 1] + D-glucarate (MNXM1107695) [side 1] = PMF (MNXM01) [side 2] + D-glucarate (MNXM1107695) [side 2]
Mass and charge balanced. Transport between compartments.
EC numbers: 2.A.3.1.-

The same reaction in each source database:
- BiGG GLCRt2r (D-glucarate transport via proton symport, reversible): D-Glucarate [cytosol] + H+ [cytosol] = D-Glucarate [extracellular] + H+ [extracellular]
- BiGG GLCRt2rpp (D-glucarate transport via proton symport, reversible (periplasm)): D-Glucarate [cytosol] + H+ [cytosol] = D-Glucarate [periplasm] + H+ [periplasm]
- MetaCyc TRANS-RXN0-204 (D-glucarate:proton symport): D-glucarate [outside] + H+ [outside] <=> D-glucarate [inside] + H+ [inside]
- Rhea 28474: D-glucarate(in) + H(+)(in) = D-glucarate(out) + H(+)(out)
- ModelSEED rxn05572 (D-glucarate transport via proton symport, reversible; GLCRt2r; glucarate transport in via proton symport): H+ [outside] + D-Glucarate [outside] = H+ [inside] + D-Glucarate [inside]
- ModelSEED rxn08613 (D-glucarate transport via proton symport, reversible (periplasm); D-glucarate transport via proton symport, reversible; GLCRt2rpp; glucarate transport in via proton symport): H+ [outside] + D-Glucarate [outside] = H+ [inside] + D-Glucarate [inside]
- VMH GLCRt2: h [extracellular] + D-glucarate(2-) [extracellular] => h [cytosol] + D-glucarate(2-) [cytosol]
- VMH GLCRt2pp: h [periplasm] + D-glucarate(2-) [periplasm] => h [cytosol] + D-glucarate(2-) [cytosol]
